superpathway of sulfur amino acid biosynthesis (Saccharomyces cerevisiae)

Organisms with evidence: Saccharomyces cerevisiae
Source: MetaCyc
The source copy stores no step order; order and directions below are inferred from shared metabolites.

Identifier: PWY-821
Pathway class: Amino Acid Biosynthesis
Sub-pathways: homocysteine and cysteine interconversion; L-homocysteine biosynthesis; assimilatory sulfate reduction I
Expected taxonomic range: Fungi
Key reactions: adenylyl-sulfate kinase
References: PMID 9409150

Summary:
The yeast Saccharomyces cerevisiae can directly assimilate inorganic sulfur for the biosynthesis of sulfur-containing amino acids. Detailed description of the pathway converting sulfate to hydrogen sulfide is provided in the pathway sulfate reduction I (assimilatory).

L-homoserine is biosynthesized from L-aspartate, which in turn is synthesized from oxaloacetate, a TCA cycle intermediate. Homoserine is activated through esterification to form the O-acetyl ester by the enzyme homoserine O-acetyltransferase. hydrogen sulfide, which is the end result of sulfate assimilation, reacts with O-acetyl-L-homoserine, replacing the acetyl group and forming L-homocysteine.

Finally, L-homocysteine can be converted to L-cysteine via L-cystathionine by a reversible transsulfuration pathway. In contrast to enteric bacteria and mammals, Saccharomyces cerevisiae has two transsulfuration pathways employing two separate sets of enzymes [PMID 9409150].

Reaction steps:
1. H+ + sulfate + ATP <=> adenosine 5'-phosphosulfate + diphosphate (EC 2.7.7.4; SULFATE-ADENYLYLTRANS-RXN)
   enzyme: sulfate adenylyltransferase [Archaeoglobus fulgidus], encoded by sat (AF_1667); cofactors: Zn2+
   enzyme: sulfate adenylyltransferase [Arabidopsis thaliana], encoded by APS2 (At1g19920), APS1 (At3g22890); located in chloroplast
   enzyme: sulfate adenylyltransferase [Escherichia coli], encoded by cysD (b2752) + cysN (b2751); located in cytosol
   enzyme: sulfate adenylyltransferase [Homo sapiens], encoded by PAPSS1 (O43252), PAPSS2 (O95340)
   enzyme: sulfate adenylyltransferase [Saccharomyces cerevisiae], encoded by met3 (YJR010W); cofactors: Mg2+; inhibited by AMP (competitive), adenosine 5'-phosphosulfate (allosteric), hydrogen sulfide
   enzyme: sulfate adenylyltransferase, gene not recorded; cofactors: Zn2+, Co2+
   enzyme: sulfate adenylyltransferase [Arabidopsis thaliana], encoded by APS3 (At4g14680)
   enzyme: sulfate adenylyltransferase [endosymbiont of Riftia pachyptila], encoded by sat (Q54506)
   enzyme: ATP sulfurylase [Arabidopsis thaliana], encoded by APS4 (At5g43780)
   enzyme: sulfate adenylyltransferase, gene not recorded (protein sulfate adenylyltransferase large subunit + sulfate adenylyltransferase small subunit)
   enzyme: sulfate adenylyltransferase [Sinorhizobium meliloti], encoded by cysD (R00943) + cysN (R01111)
   enzyme: sulfate adenylyltransferase [Allochromatium vinosum], encoded by sat (Alvin_1118), cysD (D3RNJ5), cysN (D3RNJ6)
2. adenosine 5'-phosphosulfate + ATP => H+ + 3'-phosphoadenylyl-sulfate + ADP (EC 2.7.1.25; ADENYLYLSULFKIN-RXN)
   enzyme: adenylyl-sulfate kinase [Escherichia coli], encoded by cysC (b2750); cofactors: Mg2+; inhibited by adenosine 5'-phosphosulfate (competitive), 3'-phosphoadenylyl-sulfate, MgADP (competitive), MgADP; located in cytosol
   enzyme: APS kinase [Arabidopsis thaliana], encoded by AKN2 (At4g39940); located in plastid
   enzyme: adenylyl-sulfate kinase [Homo sapiens], encoded by PAPSS1 (O43252), PAPSS2 (O95340)
   enzyme: APS kinase [Arabidopsis thaliana], encoded by AKN1 (At2g14750); activated by a thioredoxin; inhibited by ATP (uncompetitive); located in plastid
   enzyme: adenylylsulfate kinase [Saccharomyces cerevisiae], encoded by met14 (YKL001C)
3. 3'-phosphoadenylyl-sulfate + a reduced thioredoxin => adenosine 3',5'-bisphosphate + sulfite + an oxidized thioredoxin + 2 H+ (EC 1.8.4.8; 1.8.4.8-RXN)
   enzyme: phosphoadenosine phosphosulfate reductase [Escherichia coli], encoded by cysH (b2762); inhibited by adenosine 3',5'-bisphosphate (competitive); located in cytosol
   enzyme: phosphoadenosine phosphosulfate reductase [Saccharomyces cerevisiae], encoded by met16 (YPR167C)
4. sulfite + 3 NADPH + 5 H+ => hydrogen sulfide + 3 NADP+ + 3 H2O (EC 1.8.1.2; SULFITE-REDUCT-RXN)
   enzyme: assimilatory sulfite reductase (NADPH) [Saccharomyces cerevisiae], encoded by MET10 (YFR030W); cofactors: FAD, FMN, siroheme, an iron-sulfur cluster; inhibited by NADP+ (competitive), hydrogen sulfide (noncompetitive)
   enzyme: assimilatory sulfite reductase (NADPH) [Escherichia coli], encoded by cysJ (b2764) + cysI (b2763); cofactors: a [4Fe-4S] iron-sulfur cluster, FAD, FMN, siroheme; inhibited by NADP+ (competitive), p-chloromercuriphenylsulfonate, Co2+, arsenite (competitive), hydrogen cyanide (competitive); located in cytosol
   enzyme: assimilatory sulfite reductase (NADPH) [Saccharomyces cerevisiae], encoded by MET5
5. L-cystathionine + H2O <=> L-serine + L-homocysteine (EC 4.2.1.22; CYSTATHIONINE-BETA-SYNTHASE-RXN)
   enzyme: cystathionine β-synthase [Helicobacter pylori], encoded by cysK (HP_0107)
   enzyme: cystathionine β-synthase [Homo sapiens], encoded by CBS (P35520); cofactors: heme c, pyridoxal 5'-phosphate; activated by S-adenosyl-L-methionine
   enzyme: cystathionine β-synthase [Saccharomyces cerevisiae], encoded by CYS4 (YGR155W); cofactors: pyridoxal 5'-phosphate
   enzyme: cystathionine β-synthase [Rattus norvegicus], encoded by Cbs (P32232); cofactors: pyridoxal 5'-phosphate; activated by hydroxylamine
6. L-cystathionine + H2O => L-homocysteine + pyruvate + ammonium (EC 4.4.1.13; CYSTATHIONINE-BETA-LYASE-RXN)
   enzyme: cystathionine β-lyase [Escherichia coli], encoded by malY (b1622); cofactors: pyridoxal 5'-phosphate; located in cytosol
   enzyme: L-cystathionine β-lyase [Corynebacterium striatum], encoded by metC (Q64HC5); cofactors: pyridoxal 5'-phosphate
   enzyme: cystathionine β-lyase [Saccharomyces cerevisiae], encoded by STR3 (YGL184C); cofactors: pyridoxal 5'-phosphate; located in peroxisomal membrane
   enzyme: cystathionine β-lyase [Escherichia coli], encoded by metC (b3008); cofactors: pyridoxal 5'-phosphate; inhibited by trifluoroalanine (irreversible), L-cysteine (competitive), (2S,3E)-2-amino-4-(2-aminoethoxy)but-3-enoate (competitive); located in cytosol
   enzyme: cystathionine β-lyase [Arabidopsis thaliana], encoded by CBL1 (At3g57050); cofactors: pyridoxal 5'-phosphate; inhibited by (2S,3E)-2-amino-4-(2-aminoethoxy)but-3-enoate
7. H+ + L-homocysteine + acetate <=> O-acetyl-L-homoserine + hydrogen sulfide (EC 2.5.1.49; ACETYLHOMOSER-CYS-RXN)
   enzyme: O-acetylhomoserine sulfhydrylase [Leptospira meyeri], encoded by metY (P94890); inhibited by S-adenosyl-L-methionine, L-methionine
   enzyme: O-acetylhomoserine sulfhydrylase [Corynebacterium glutamicum], encoded by metY (Cgl0653)
   enzyme: O-acetylhomoserine sulfhydrylase, gene not recorded; cofactors: pyridoxal 5'-phosphate; inhibited by L-homoserine, O-acetyl-L-serine, L-methionine
   enzyme: O-acetylhomoserine sulfhydrylase [Saccharomyces cerevisiae], encoded by met17 (YLR303W); cofactors: pyridoxal 5'-phosphate; inhibited by L-methionine (competitive), L-homoserine (competitive), O-succinyl-L-homoserine (competitive), L-penicillamine, semicarbazide, phenylhydrazine, hydroxylamine
   follows step 5
8. O-acetyl-L-homoserine + coenzyme A <=> L-homoserine + acetyl-CoA (EC 2.3.1.31; HOMOSERINE-O-ACETYLTRANSFERASE-RXN)
   enzyme: homoserine O-acetyltransferase [Agrobacterium tumefaciens], encoded by metA (Atu2718)
   enzyme: homoserine O-acetyltransferase [Corynebacterium glutamicum], encoded by metX (Cgl0652)
   enzyme: homoserine O-acetyltransferase [Leptospira meyeri], encoded by metX (P94891)
   enzyme: homoserine O-acetyltransferase, gene not recorded; inhibited by L-selenomethionine, L-methionine, trifluoromethionine, α-methylmethionine, S-adenosyl-L-methionine (noncompetitive), L-ethionine
   enzyme: homoserine O-acetyltransferase [Saccharomyces cerevisiae], encoded by met2 (YNL277W); inhibited by L-homocysteine, S-adenosyl-L-methionine, L-cysteine, O-acetyl-L-serine, O-succinyl-L-homoserine, O-phospho-L-homoserine, penicillamine, S-adenosyl-L-homocysteine, O-acetyl-L-homoserine
9. L-cystathionine + H2O => L-cysteine + 2-oxobutanoate + ammonium (EC 4.4.1.1; RXN-15130)
   enzyme: cystathionine γ-lyase [Saccharomyces cerevisiae], encoded by CYS3 (YAL012W); cofactors: pyridoxal 5'-phosphate
   enzyme: cystathionine γ-lyase [Rattus norvegicus], encoded by Cth (P18757)
   enzyme: cystathionine γ-lyase [Homo sapiens], encoded by CTH (P32929); cofactors: pyridoxal 5'-phosphate
10. L-cystathionine + succinate + H+ <=> O-succinyl-L-homoserine + L-cysteine (EC 2.5.1.48; O-SUCCHOMOSERLYASE-RXN)
   enzyme: cystathionine γ-synthase [Saccharomyces cerevisiae], encoded by STR2 (YJR130C)
   enzyme: O-succinylhomoserine(thiol)-lyase [Escherichia coli], encoded by metB (b3939); cofactors: pyridoxal 5'-phosphate; located in cytosol
   enzyme: cystathionine γ-lyase [Helicobacter pylori], encoded by metB (HP_0106)

Genes (38): sat, APS2, cysD, cysN, PAPSS1, APS1, PAPSS2, met3, APS3, APS4, cysC, AKN2, AKN1, met14, cysH, met16, MET10, cysJ, cysI, MET5, cysK, CBS, CYS4, Cbs, malY, metC, STR3, CBL1, metY, met17, metA, metX, met2, CYS3, Cth, CTH, STR2, metB
